EC 3.1.6.4: N-acetylgalactosamine-6-sulfatase (BRENDA) (part 1 of 2)
Reaction: D-GalNAc-6-sulfate + H2O = D-GalNAc + sulfate
Class: Hydrolases > Acting on ester bonds > Sulfuric-ester hydrolases
Synonyms: chondroitinase, chondroitinsulfatase, sulfatase, chondroitin, chondroitin sulfatase, galactose-6-sulfate sulfatase, sulfatase, acetylgalactosamine 6-, N-acetylgalactosamine-6-sulfate sulfatase, N-acetylgalactosamine 6-sulfatase, N-acetylgalactosamine 6-sulphate sulphatase, acetylgalactosamine 6-sulfatase, GALNS, GalNAc6S sulfatase, galactose-6-sulfatase, 6-sulfatase, N-acetylgalactosamine-6-sulfatase, AtsA2
KEGG pathways: Glycosaminoglycan degradation

Protein:
- Homo sapiens, Actinobacillus sp., Actinobacillus sp. IFO-13310, Canis sp., Bacteroides thetaiotaomicron, Rattus norvegicus, no activity in Streptococcus anginosus, Streptococcus constellatus, Streptococcus intermedius, Bifidobacterium breve, Bifidobacterium breve UCC2003 [Gloessl 1979, Nakazawa 1978, Lim 1981, Hayashi 1978, Singh 1976, Salyers 1980, Habuchi 1979, Pshezhetsky 1996, Bielicki 1995, Masue 1991, Bielicki 1991, Tomatsu 1998, Sukegawa 2000, Tomatsu 2007b, Almeciga-Diaz 2008, Grinwis 2010, Egan 2016]
- Japonica; Coturnix coturnix, Coturnix coturnix Japonica [Nakanishi 1979]
- isolated from dog otic secretion or skin; Malassezia pachydermatis [Coutinho 2000]
- isolated from humans, a penguin, an armadillo and dog food; Paracoccidioides brasiliensis [de Assis 2003]
- male Wistar; Rattus norvegicus [Cechowska-Pasko 2002]
- patients with mucopolysaccharidosis IVA; Homo sapiens [Terzioglu 2002, Tomatsu 2004]
- six tunisian individuals from four families; Homo sapiens [Laradi 2006]
- Arsb (P50430); Rattus norvegicus [Feferman 2014]
- GALNS (P34059); Homo sapiens [Bhattacharyya 2008, Rodriguez 2010, Yang 2012, Hernandez 2013, Shams 2017, Mashima 2018, Bhattacharyya 2017, Matassini 2018, Rodriguez-Lopez 2016, Reyes 2017]
- GALNS (P34059) (precursor); Homo sapiens [Parkinson-Lawrence 2007]
- Galns (Q571E4) (precursor); Mus musculus [Tomatsu 2007a]

Natural substrates and products:
- concerted action of exoglycosidases and EC 3.1.6.4 in degradation of polymeric chondroitin 4-sulfate, no contribution of the enzyme to the degradation of chondroitin; Canis sp. [Hayashi 1978]
- enzyme deficiency causes mucopolysaccharidosis type IV, i.e. Morquio A syndrome, an autosomal recessive inborn error, due to accumulation of sulfated glycosaminoglycans in lysosomes, overview; Homo sapiens [Laradi 2006]
- enzyme is involved in chondroitin sulfate breakdown; Bacteroides thetaiotaomicron [Salyers 1980]
- enzyme is involved in lysosomal degradation of the glycosaminoglycans keratan sulfate and chondroitin 6-sulfate; Homo sapiens [Bielicki 1991]
- the enzyme catalyzes the first step of intralysosomal keratan sulfate catabolism. In Morquito A syndrome the N-acetylglucosamine 6-sulfate sulfatase deficiency causes the accumulation of keratan sulfate in tissue and results in generalized skeletal dysplasia in affected patients; Homo sapiens [Pshezhetsky 1996]

Substrates and products:
- does not hydrolyze sulfate from N-acetylglucosamine 6-sulfate; Homo sapiens [Lim 1981]
- 4-methylumbelliferyl beta-D-galactoside 6-sulfate + H2O -> 4-methylumbelliferyl beta-D-galactoside + sulfate; Homo sapiens [Yang 2012]
- 4-methylumbelliferyl sulfate + H2O -> 4-methylumbelliferone + sulfate; Homo sapiens [Bielicki 1995]
- 4-methylumbelliferyl-beta-D-galactopyranoside-6-sulfate + H2O -> 4-methylumbelliferyl-beta-D-galactopyranoside + sulfate; Homo sapiens [Almeciga-Diaz 2008]
- 4-methylumbelliferyl-beta-D-galactose-6-sulfate + H2O -> 4-methylumbelliferyl-beta-D-galactose + sulfate; Homo sapiens [Laradi 2006]
- 4-methylumbelliferyl-beta-D-galactoside-6-sulfate + H2O -> 4-methylumbelliferyl-beta-D-galactoside + sulfate; Homo sapiens [Shams 2017]
- beta-N-acetyl-D-galactosamine-6-sulfate-(1-4)-beta-D-glucuronic acid-(1-3)-N-acetyl-D-galactosaminitol 6-sulfate + H2O -> sulfate + ?; Homo sapiens [Masue 1991]
- chondroitin sulfate + H2O -> chondroitin + sulfate; Homo sapiens, Mus musculus, Streptococcus intermedius, Streptococcus constellatus [Parkinson-Lawrence 2007, Tomatsu 2007a, Grinwis 2010]
- chondroitin sulfate + H2O -> chondroitin + sulfate (cleaves sulfate from the non-reducing N-acetylgalactosamine 6-sulfate end group); Coturnix coturnix, Coturnix coturnix Japonica [Nakanishi 1979]
- chondroitin sulfate + H2O -> chondroitin + sulfate (in chondroitin sulfate or keratan sulfate); Paracoccidioides brasiliensis [de Assis 2003]
- chondroitin-6-sulfate + H2O -> chondroitin + sulfate; Homo sapiens [Almeciga-Diaz 2008]
- chondroitin-6-sulfate + H2O -> chondroitin + sulfate (6-sulfated tetrasaccharide from chondroitin-6-sulfate); Rattus norvegicus [Cechowska-Pasko 2002]
- Gal(6-SO4)beta(1-4)-GlcAc(6-SO4)beta(1-4)-D-galactitol + H2O -> sulfate + ?; Homo sapiens [Sukegawa 2000]
- galactosamine 6-sulfate + H2O -> galactosamine + sulfate; Homo sapiens [Masue 1991]
- galactose 6-sulfate + H2O -> galactose + sulfate; Homo sapiens [Masue 1991, Terzioglu 2002]
- galactose 6-sulfate + H2O -> galactose + sulfate (about 40% of the activity with N-acetylgalactosamine 6-sulfate); Actinobacillus sp., Actinobacillus sp. IFO-13310 [Nakazawa 1978]
- galactose 6-sulfate + H2O -> galactose + sulfate (in chondroitin sulfate or keratan sulfate); Homo sapiens, Malassezia pachydermatis [Sukegawa 2000, Tomatsu 2004, Coutinho 2000]
- GalNAc-4-SO4-(GlcUA-GalNAc-4-SO4)2 + H2O -> sulfate + ?; Rattus norvegicus [Habuchi 1979]
- GalNAc-4-SO4-(GlcUA-GalNAc-4-SO4)3 + H2O -> sulfate + ?; Rattus norvegicus [Habuchi 1979]
- GalNAc-4-SO4-(GlcUA-GalNAc-4-SO4)4 + H2O -> sulfate + ?; Rattus norvegicus [Habuchi 1979]
- GalNAc-4-SO4-GlcUA-GalNAc-4-SO4 + H2O -> sulfate + ?; Rattus norvegicus [Habuchi 1979]
- keratan sulfate + H2O -> keratan + sulfate; Homo sapiens, Mus musculus [Parkinson-Lawrence 2007, Tomatsu 2007a, Almeciga-Diaz 2008]
- N-acetyl-D-glucosamine 6-sulfate units + H2O -> N-acetyl-D-glucosamine units + sulfate (in chondroitin sulfate or keratan sulfate, decreased enzymatic activity in fasting rats); Rattus norvegicus [Cechowska-Pasko 2002]
- N-acetylgalactosamine 6-sulfate + H2O -> N-acetylgalactosamine + sulfate; Actinobacillus sp., Actinobacillus sp. IFO-13310, Homo sapiens [Nakazawa 1978, Masue 1991, Tomatsu 2007b]
- N-acetylgalactosamine 6-sulfate-anhydromannitol + H2O -> sulfate + ?; Homo sapiens [Gloessl 1979]
- N-acetylgalactosamine 6-sulfate-beta(1-4)glucuronic acid-beta(1-3)-N-acetylgalactosaminitol 6-sulfate + H2O -> sulfate + ? (sulfate is hydrolyzed only from the non-reducing terminal); Homo sapiens [Lim 1981]
- O-(beta-D-6-sulfo-2-acetamido-2-deoxygalactosyl)-(1-4)-O-beta-D-glucuronosyl-(1-3)-O-beta-D-6-sulfo-2-acetamido-2-deoxy-galactitol + H2O -> sulfate + ?; Homo sapiens [Bielicki 1995]
- O-(beta-D-sulfogalactosyl)-(1-4)-1,5-anhydro-D-mannitol 6-sulfate + H2O -> ?; Homo sapiens [Bielicki 1995]
- oligosaccharide substrate derived from chondroitin 6-sulfate + H2O -> ?; Homo sapiens [Bielicki 1991]
- oligosaccharide substrates derived from keratan sulfate + H2O -> ?; Homo sapiens [Bielicki 1991]
- sulfated tetrasaccharide + H2O -> ? (sulfated tetrasaccharide obtained by digestion of purified chondroitin 6-sulfate with resticular hyaluronidase); Homo sapiens [Singh 1976]
- tetrasaccharide trisulfate + H2O -> sulfate + N-acetylglucosamine + galactose (bearing the non-reducing N-acetylglucosamine 6-sulfate); Actinobacillus sp., Actinobacillus sp. IFO-13310 [Nakazawa 1978]
- trisaccharide disulfate + H2O -> sulfate + ? (trisaccharide disulfate prepared from keratan sulfate by sequential degradation with endo-beta-galactosidase, N-acetylglucosamine-6-sulfatase and exo-beta-N-acetylglucosanminidase); Actinobacillus sp., Actinobacillus sp. IFO-13310 [Nakazawa 1978]
- UDP-N-acetylgalactosamine 6-sulfate + H2O -> sulfate + UDP-N-acetylgalactosamine; Coturnix coturnix, Coturnix coturnix Japonica [Nakanishi 1979]

Activators (+):
- cotransfection with sulfatase modifying factor 1 shows an increment up to 2.6fold in GALNS activity, cells cotransfected with elongation factor 1alpha show GALNS activity continued to increase until day 8 postransfection; Homo sapiens [Almeciga-Diaz 2008]
- 2-mercaptoethanol (activates); Homo sapiens [Gloessl 1979]
- dithiothreitol (activates); Homo sapiens [Gloessl 1979]
- EDTA (activates); Homo sapiens [Gloessl 1979]
- glutathione (activates); Homo sapiens [Gloessl 1979]
- NEM (activates); Homo sapiens [Gloessl 1979]

Inhibitors (-):
- 1,4-dideoxy-1,4-imino-D-arabinitol-gold (gold glyconanoparticles decorated with the natural iminosugar 1,4-dideoxy-1,4-imino-D-arabinitol, i.e. DAB-1 strongly and selectively inhibit N-acetylgalactosamine-6-sulfatase. The strategy employed allowed the enhancement of the multivalent presentation of the iminosugar onto the surface of gold nanoparticles); Homo sapiens [Matassini 2018]
- 6-Sulfated heptasaccharides (strong); Homo sapiens [Lim 1981]
- 6-Sulfated pentasaccharides (strong); Homo sapiens [Lim 1981]
- chondroitin 4-sulfate (slight); Homo sapiens [Lim 1981]
- chondroitin 6-sulfate (competitive); Homo sapiens [Gloessl 1979]
- Chondroitin 6-sulfate tetrasaccharide (slight); Homo sapiens [Lim 1981]
- Cl-; Homo sapiens [Bielicki 1991]
- CN-; Homo sapiens [Gloessl 1979]
- dermatan sulfate (slight); Homo sapiens [Lim 1981]
- Fe3+; Homo sapiens [Gloessl 1979]
- heparan sulfate (competitive); Homo sapiens [Gloessl 1979]
- heparin (competitive); Homo sapiens [Gloessl 1979]
- heparin (slight); Homo sapiens [Lim 1981]
- Hg2+; Homo sapiens [Gloessl 1979]
- hyaluronic acid (slight); Homo sapiens [Lim 1981]
- K+; Homo sapiens [Gloessl 1979]
- KCl; Homo sapiens [Gloessl 1979, Masue 1991]
- Keratan sulfate (competitive); Homo sapiens [Gloessl 1979]
- Mg2+; Homo sapiens [Gloessl 1979]
- Mn2+; Homo sapiens [Gloessl 1979]
- Na2HPO4; Homo sapiens [Bielicki 1995]
- Na2SO4; Homo sapiens [Bielicki 1995, Masue 1991]
- NaCl; Homo sapiens [Gloessl 1979, Bielicki 1995, Masue 1991]
- NaCl (at high levels); Homo sapiens [Singh 1976]
- NaH2PO4; Homo sapiens [Masue 1991]
- NO3-; Homo sapiens [Gloessl 1979]
- phosphate; Homo sapiens [Gloessl 1979, Singh 1976, Masue 1991, Bielicki 1991]
- S2O32-; Homo sapiens [Gloessl 1979]
- SO32-; Homo sapiens [Gloessl 1979]
- SO42-; Homo sapiens [Gloessl 1979, Masue 1991, Bielicki 1991]
- Zn2+; Homo sapiens [Gloessl 1979]

IC50:
- 0.00052 mM for 1,4-dideoxy-1,4-imino-D-arabinitol-gold (pH not specified in the publication, temperature not specified in the publication); Homo sapiens [Matassini 2018]

KM:
- 0.008 mM for galactosamine 6-sulfate; Homo sapiens [Masue 1991]
- 0.012 mM for O-(beta-D-6-sulfo-2-acetamido-2-deoxygalactosyl)-(1-4)-O-beta-D-glucuronosyl-(1-3)-O-beta-D-6-sulfo-2-acetamido-2-deoxy-galactitol (liver enzyme); Homo sapiens [Bielicki 1995]
- 0.0125 mM for oligosaccharide substrate derived from chondroitin 6-sulfate; Homo sapiens [Bielicki 1991]
- 0.013 mM for Galactose 6-sulfate; Homo sapiens [Masue 1991]
- 0.015 mM for O-(beta-D-6-sulfo-2-acetamido-2-deoxygalactosyl)-(1-4)-O-beta-D-glucuronosyl-(1-3)-O-beta-D-6-sulfo-2-acetamido-2-deoxy-galactitol (recombinant enzyme); Homo sapiens [Bielicki 1995]
- 0.027 mM for GalNAc-4-SO4-GlcUA-GalNAc-4-SO4; Rattus norvegicus [Habuchi 1979]
- 0.03 mM for GalNAc-4-SO4-(GlcUA-GalNAc-4-SO4)2; Rattus norvegicus [Habuchi 1979]
- 0.049 mM for GalNAc-4-SO4-(GlcUA-GalNAc-4-SO4)3; Rattus norvegicus [Habuchi 1979]
- 0.05 mM for O-(beta-D-sulfogalactosyl)-(1-4)-1,5-anhydro-D-mannitol 6-sulfate (liver enzyme); Homo sapiens [Bielicki 1995]
- 0.05 mM for oligosaccharide substrates derived from keratan sulfate; Homo sapiens [Bielicki 1991]
- 0.064 mM for GalNAc-4-SO4-(GlcUA-GalNAc-4-SO4)4; Rattus norvegicus [Habuchi 1979]
- 0.096 mM for O-(beta-D-sulfogalactosyl)-(1-4)-1,5-anhydro-D-mannitol 6-sulfate (recombinant enzyme); Homo sapiens [Bielicki 1995]
- 0.12 mM for N-acetylgalactosamine 6-sulfate-beta(1-4)glucuronic acid-beta(1-3)-N-acetylgalactosaminitol 6-sulfate; Homo sapiens [Lim 1981]
- 4.4 mM for 4-Methylumbelliferyl sulfate (recombinant enzyme); Homo sapiens [Bielicki 1995]

Specific activity:
- 0.000653 µmol/min/mg (enzyme from fibroblasts); Homo sapiens [Lim 1981]
- 0.00073 µmol/min/mg (enzyme from placenta); Homo sapiens [Lim 1981]
- 0.138 µmol/min/mg; Actinobacillus sp. [Nakazawa 1978]
- 1.11 µmol/min/mg; Homo sapiens [Bielicki 1991]
- 2.13 µmol/min/mg; Homo sapiens [Masue 1991]
- 2.68 µmol/min/mg; Homo sapiens [Bielicki 1995]

Function:
- malfunction (deficiencies of N-acetylgalactosamine-6-sulfatase is associated with the mucopolysaccharidoses); Homo sapiens [Bhattacharyya 2008]
- malfunction (mucopolysaccharidosis IVA, MPS IVA, is an autosomal recessive disorder caused by N-acetylgalactosamine-6-sulfate sulfatase deficiency and leading to lysosomal accumulation of the glycosaminoglycans keratan sulfate and chondroitin-6-sulfate); Homo sapiens [Rodriguez 2010]
- metabolism (modification of expression of the enzyme regulates the content of chondroitin sulfate); Homo sapiens [Bhattacharyya 2008]
- physiological function (in post-natal ventral rat prostate, a distinct and reciprocal localization of arylsulfatase B and N-acetylgalactosamine-6-sulfatase is seen, with arylsulfatase B predominant in the stroma and N-acetylgalactosamine-6-sulfatase predominant in the epithelium. Estrogen treatment does not inhibit the increase in GALNS activity between days 5 and 30); Rattus norvegicus [Feferman 2014]
- physiological function (in prostate stem cells, when N-acetylgalactosamine-4-sulfatase ARSB is reduced by silencing or galactosamine-N-acetyl-6-sulfatase GALNS is increased by overexpression, activity of non-receptor tyrosine phosphatase SHP2 declines, attributable to increased binding of SHP2 with C4S. This leads to increases in phospho-ERK1/2, Myc/Max nuclear DNA binding, DNA methyltransferase (DNMT) activity and expression, and methylation of the Dickkopf Wnt signaling pathway inhibitor (DKK)3 promoter and to reduced DKK3 expression. Since DKK3 negatively regulates Wnt/beta-catenin signaling, silencing of ARSB or overexpression of GALNS increases Wnt/beta-catenin signaling); Homo sapiens [Bhattacharyya 2017]
- physiological function (strain is able to grow on N-acetylglucosamine-6-sulfate, while N-acetylglucosamine-3-sulfate, N-acetylgalactosamine-3-sulfate, and N-acetylgalactosamine-6-sulfate do not support appreciable growth. Gene cluster Ats2 is required for N-acetylglucosamine-6-sulfate metabolism); Bifidobacterium breve [Egan 2016]

Expression:
- down-regulated (enzyme activity but not protein content declines after lambda-carrageenan exposure (0.001 mg/l for 48 h)); Homo sapiens [Yang 2012]

Localisation:
- lysosome; Canis sp., Homo sapiens [Hayashi 1978, Bielicki 1995, Laradi 2006, Bhattacharyya 2008, Almeciga-Diaz 2008]

Source tissue:
- blood (heparinized blood samples); Homo sapiens [Shams 2017]
- blood plasma; Homo sapiens [Parkinson-Lawrence 2007]
- bone; Mus musculus [Tomatsu 2007a]
- bone marrow; Mus musculus [Tomatsu 2007a]
- brain; Mus musculus [Tomatsu 2007a]
- Caco-2 cell; Homo sapiens [Yang 2012]
- colonocyte; Homo sapiens [Yang 2012]
- heart; Mus musculus [Tomatsu 2007a]
- HEK-293 cell; Homo sapiens [Almeciga-Diaz 2008]
- intestinal epithelium; Homo sapiens [Yang 2012]
- kidney; Homo sapiens, Mus musculus [Singh 1976, Tomatsu 2007a]
- leukocyte; Homo sapiens [Laradi 2006, Shams 2017, Matassini 2018]
- liver; Canis sp., Homo sapiens, Mus musculus [Hayashi 1978, Bielicki 1995, Bielicki 1991, Parkinson-Lawrence 2007, Tomatsu 2007a]
- mammary epithelial cell; Homo sapiens [Yang 2012]
- MCF-10A cell; Homo sapiens [Yang 2012]
- MCF-7 cell; Homo sapiens [Yang 2012]
- NCM-460 cell; Homo sapiens [Yang 2012]
- oviduct; Coturnix coturnix [Nakanishi 1979]
- placenta; Homo sapiens [Gloessl 1979, Lim 1981, Pshezhetsky 1996, Masue 1991]
- prostate (in post-natal ventral rat prostate, a distinct and reciprocal localization of arylsulfatase B and N-acetylgalactosamine-6-sulfatase is seen, with arylsulfatase B predominant in the stroma and N-acetylgalactosamine-6-sulfatase predominant in the epithelium. Estrogen treatment does not inhibit the increase in GALNS activity between days 5 and 30); Rattus norvegicus [Feferman 2014]
- prostate gland; Homo sapiens [Bhattacharyya 2017]
- skin; Rattus norvegicus [Habuchi 1979]
- skin (fibroblast); Homo sapiens [Lim 1981]
- skin fibroblast (no detectable enzyme amount in Mucopolysaccheridosis type IVA patients); Homo sapiens [Parkinson-Lawrence 2007]
- spleen; Mus musculus [Tomatsu 2007a]
- T-47D cell; Homo sapiens [Yang 2012]
- T-84 cell; Homo sapiens [Yang 2012]

Post-translational modification:
- glycoprotein; Homo sapiens [Laradi 2006]
- glycoprotein (one carbohydrate chain per subunit); Homo sapiens [Sukegawa 2000]
- glycoprotein (the 15000 Da subunit is a glycoprotein); Homo sapiens [Masue 1991]

Variants:
- N-acetylgalactosamine-6-sulfatase mutations in tunisian patients cause mucopolysaccharidosis type IV, sequence determinations and mutation analysis, polymorphisms, phylogenesis, overview; Homo sapiens [Laradi 2006]
- C76S (active site mutation, results in inactive enzyme); Mus musculus [Tomatsu 2007a]
- C79S (no enzymatic activity); Homo sapiens [Sukegawa 2000]
- C79T (no enzymatic activity); Homo sapiens [Sukegawa 2000]
- F97V (10fold decrease in enzymatic activity, no mature polypeptide chain and precursor polypeptide is faintly visible); Homo sapiens [Sukegawa 2000]
- G155R (no enzymatic activity, no mature polypeptide chain and precursor polypeptide is faintly visible); Homo sapiens [Sukegawa 2000]
- G301C (no enzymatic activity, no mature polypeptide chain and precursor polypeptide is faintly visible); Homo sapiens [Sukegawa 2000]
- G389del (mutation leads to mucopolysaccharidosis IVA); Homo sapiens [Terzioglu 2002]
- G929del (mutation leads to mucopolysaccharidosis IVA); Homo sapiens [Terzioglu 2002]
- I113F (no enzymatic activity, no mature polypeptide chain and precursor polypeptide is faintly visible); Homo sapiens [Sukegawa 2000]
- L67M (N-acetylgalactosamine-6-sulfatase mutation of a mucopolysaccharidosis type IV tunisian patient); Homo sapiens [Laradi 2006]
- N204K (decreased enzymatic activity, no mature polypeptide chain and precursor polypeptide is faintly visible); Homo sapiens [Sukegawa 2000]
- P125L (no enzymatic activity, no mature polypeptide chain and precursor polypeptide is faintly visible); Homo sapiens [Sukegawa 2000]
- P151L (no enzymatic activity, no mature polypeptide chain and precursor polypeptide is faintly visible); Homo sapiens [Sukegawa 2000]
- P179S (mutation leads to mucopolysaccharidosis IVA); Homo sapiens [Terzioglu 2002]
- P357L (mutation leads to mucopolysaccharidosis IVA); Homo sapiens [Tomatsu 2004]
- P77R (no enzymatic activity, no mature polypeptide chain and precursor polypeptide is faintly visible); Homo sapiens [Sukegawa 2000]
- polymorphism within the GALNS gene, I113F is a missense mutation; Homo sapiens [Tomatsu 1998]
- Q473X (mutation leads to mucopolysaccharidosis IVA); Homo sapiens [Terzioglu 2002]
- R295Q (decreased enzymatic activity, no mature polypeptide chain and precursor polypeptide is faintly visible); Homo sapiens [Sukegawa 2000]
- R386C (no enzymatic activity, no mature polypeptide chain and precursor polypeptide is faintly visible); Homo sapiens [Sukegawa 2000]
- R94C (no enzymatic activity, no mature polypeptide chain and precursor polypeptide is faintly visible); Homo sapiens [Sukegawa 2000]
- R94G (no enzymatic activity, no mature polypeptide chain and precursor polypeptide is faintly visible); Homo sapiens [Sukegawa 2000]
- S162F (no enzymatic activity, no mature polypeptide chain and precursor polypeptide is faintly visible); Homo sapiens [Sukegawa 2000]
- T312S (decreased enzymatic activity, no mature polypeptide chain and precursor polypeptide is faintly visible); Homo sapiens [Sukegawa 2000]
- T763del (mutation leads to mucopolysaccharidosis IVA); Homo sapiens [Terzioglu 2002]
- V138A (no enzymatic activity, no mature polypeptide chain and precursor polypeptide is faintly visible); Homo sapiens [Sukegawa 2000]

Subunits:
- x * 15000 + x * 40000, the 15000 Da subunit is a glycoprotein, SDS-PAGE; Homo sapiens [Masue 1991]
- x * 19000, x * 39000, x * 57000, the active enzyme contains either the 57000 Da polypeptide or disulfide-linked 39000 Da and 19000 Da polypeptides; Homo sapiens [Bielicki 1991]
- x * 78000, SDS-PAGE; Homo sapiens [Gloessl 1979]
- x * 85000, SDS-PAGE; Homo sapiens [Lim 1981]
- dimer (2 * 60000); Homo sapiens [Laradi 2006]
- homodimer (2 * 60000 Da); Homo sapiens [Tomatsu 2007b]
- oligomer; Homo sapiens [Parkinson-Lawrence 2007]

Molecular weight:
- in normal cells N-acetylgalactosamine-6-sulfate sulfatase is in a 1.27 MDa complex with three other lysosomal hydrolases: beta-galactosidase, alpha-neuraminidase, and cathepsin A; Homo sapiens [Pshezhetsky 1996]
- 100000 Da (gel filtration); Homo sapiens [Gloessl 1979]
- 120000 Da (about); Homo sapiens [Laradi 2006]
- 120000 Da (gel filtration); Homo sapiens [Masue 1991]
- 15000 Da (enzyme from human placenta); Homo sapiens [Parkinson-Lawrence 2007]
- 15000 Da (x * 15000 + x * 40000, the 15000 Da subunit is a glycoprotein, SDS-PAGE); Homo sapiens [Masue 1991]
- 19000 Da (enzyme from human liver); Homo sapiens [Parkinson-Lawrence 2007]
- 19000 Da (x * 19000, x * 39000, x * 57000, the active enzyme contains either the 57000 Da polypeptide or disulfide-linked 39000 Da and 19000 Da polypeptides); Homo sapiens [Bielicki 1991]
- 39000 Da (oligomer from human liver); Homo sapiens [Parkinson-Lawrence 2007]
- 39000 Da (x * 19000, x * 39000, x * 57000, the active enzyme contains either the 57000 Da polypeptide or disulfide-linked 39000 Da and 19000 Da polypeptides); Homo sapiens [Bielicki 1991]
- 40000 Da (mature protein, SDS-PAGE); Homo sapiens [Sukegawa 2000]
- 40000 Da (oligomer from human placenta); Homo sapiens [Parkinson-Lawrence 2007]
- 40000 Da (x * 15000 + x * 40000, the 15000 Da subunit is a glycoprotein, SDS-PAGE); Homo sapiens [Masue 1991]
- 52000-53000 Da (N204K mutant, precursor protein lacking one carbohydrate chain, SDS-PAGE); Homo sapiens [Sukegawa 2000]
- 55000 Da (precursor protein, SDS-PAGE); Homo sapiens [Sukegawa 2000]
- 57000 Da (x * 19000, x * 39000, x * 57000, the active enzyme contains either the 57000 Da polypeptide or disulfide-linked 39000 Da and 19000 Da polypeptides); Homo sapiens [Bielicki 1991]
- 58000 Da (recombinant precursor enzyme, gel filtration); Homo sapiens [Bielicki 1995]
- 60000 Da (2 * 60000); Homo sapiens [Laradi 2006]
- 60000 Da (2 * 60000 Da); Homo sapiens [Tomatsu 2007b]
- 62000 Da (gel filtration); Homo sapiens [Bielicki 1991]
- 78000 Da (x * 78000, SDS-PAGE); Homo sapiens [Gloessl 1979]
- 85000 Da (x * 85000, SDS-PAGE); Homo sapiens [Lim 1981]
- 90000 Da (gel filtration); Homo sapiens [Lim 1981]

References:
[Gloessl 1979] Gloessl, J.; Truppe, W.; Kresse, H. Purification and properties of N-acetylgalactosamine 6-sulphate sulphatase from human placenta (1979), Biochem. J., 181, 37-46.
[Nakazawa 1978] Nakazawa, K.; Kagabe, K. Galactose-6-sulfatase from Actinobacillus sp. IFO-13310 and its action on sulfated oligosaccharides from keratan sulfate (1978), Biochim. Biophys. Acta, 527, 391-402.
[Lim 1981] Lim, C.T.; Horwitz, A.L. Purification and properties of human N-acetylgalactosamine-6-sulfate sulfatase (1981), Biochim. Biophys. Acta, 657, 344-355.
[Hayashi 1978] Hayashi, S. Study on the degradation of glycosaminoglycans by canine liver lysosomal enzymes. II. The contributions of hyaluronidase, beta-glucuronidase, sulfatase, and beta-N-acetylhexosaminidase in the case of chondroitin 4-sulfate (1978), J. Biochem., 83, 149-157.
[Singh 1976] Singh, J.; di Ferrante, N.; Niebes, P.; Tavella, D. N-Acetylgalactosamine-6-sulfate sulfatase in man. Absence of the enzyme in Morquio disease (1976), J. Clin. Invest., 57, 1036-1040.
[Salyers 1980] Salyers, A.A.; O'Brien, M. Cellular location of enzymes involved in chondroitin sulfate breakdown by Bacteroides thetaiotaomicron (1980), J. Bacteriol., 143, 772-780.
[Nakanishi 1979] Nakanishi, Y.; Tsuji, M.; Habuchi, H.; Suzuki, S. Isolation of UDP-N-acetylgalactosamine-6-sulfate sulfatase from quail oviduct and its action on chondroitin sulfate (1979), Biochem. Biophys. Res. Commun., 89, 863-870.
[Habuchi 1979] Habuchi, H.; Tsuji, M.; Nakanishi, Y.; Suzuki, S. Separation and properties of five glycosaminoglycan sulfatases from rat skin (1979), J. Biol. Chem., 254, 7570-7578.
[Pshezhetsky 1996] Pshezhetsky, A.V.; Potier, M. Association of N-acetylgalactosamine-6-sulfate sulfatase with the multienzyme lysosomal complex of beta-galactosidase, cathepsin A, and neuraminidase. Possible implication for intralysosomal catabolism of keratan sulfate (1996), J. Biol. Chem., 271, 28359-28365.
[Bielicki 1995] Bielicki, J.; Fuller, M.; Guo, X.H.; Morris, P.; Hopwood, J.J.; Anson, D.S. Expression, purification and characterization of recombinant human N-acetylgalactosmaine-6-sulphatase (1995), Biochem. J., 311, 333-339.
[Masue 1991] Masue, M.; Sukegawa, K.; Orii, T.; Hashimoto, T. N-Acetylgalactosamine-6-sulfate sulfatase in human placenta: purification and characteristics (1991), J. Biochem., 110, 965-970.
[Bielicki 1991] Bielicki, J.; Hopwood, J.J. Human liver N-acetylgalactosamine 6-sulphatase. Purification and characterization (1991), Biochem. J., 279, 515-520.
[Tomatsu 1998] Tomatsu, S.; Fukuda, S.; Cooper, A.; Wraith, J.E.; Yamagishi, A.; Kato, Z.; Yamada, N.; Isogai, K.; Sukegawa, K.; Suzuki, Y.; Shimozawa, N.; Kondo, N.; Orii, T. Fifteen polymorphisms in the N-acetylgalactosamine-6-sulfate sulfatase (GALNS) gene: diagnostic implications in Morquio disease (1998), Hum. Mutat., Suppl. 1, S42-S46.
[Cechowska-Pasko 2002] Cechowska-Pasko, M.; Wolanska, M.; Pallka, J. Glycosaminoglycan-degrading enzymes in the skin of fasted rats (2002), Comp. Biochem. Physiol. B, 131, 551-557.
[Sukegawa 2000] Sukegawa, K.; Nakamura, H.; Kato, Z.; Tomatsu, S.; Montano, A.M.; Fukao, T.; Toietta, G.; Tortora, P.; Orii, T.; Kondo, N. Biochemical and structural analysis of missense mutations in N-acetylgalactosamine-6-sulfate sulfatase causing mucopolysaccharidosis IVA phenotypes (2000), Hum. Mol. Genet., 9, 1283-1290.
[Terzioglu 2002] Terzioglu, M.; Tokatli, A.; Coskun, T.; Emre, S. Molecular analysis of Turkish mucopolysaccharidosis IVA (Morquio A) patients: identification of novel mutations in the N-acetylgalactosamine-6-sulfate sulfatase (GALNS) gene (2002), Hum. Mutat., 20, 477-478.
[Tomatsu 2004] Tomatsu, S.; Filocamo, M.; Orii, K.O.; Sly, W.S.; Gutierrez, M.A.; Nishioka, T.; Serrato, O.P.; Di Natale, P.; Montano, A.M.; Yamaguchi, S.; Kondo, N.; Orii, T.; Noguchi, A. Mucopolysaccharidosis IVA (Morquio A): identification of novel common mutations in the N-acetylgalactosamine-6-sulfate sulfatase (GALNS) gene in Italian patients (2004), Hum. Mutat., 24, 187-188.
[de Assis 2003] de Assis, C.M.; Gandra, R.F.; Gambale, W.; Shimizu, M.T.; Paula, C.R. Biosynthesis of chondroitinase and hyaluronidase by different strains of Paracoccidioides brasiliensis (2003), J. Med. Microbiol., 52, 479-481.
[Coutinho 2000] Coutinho, S.D.; Paula, C.R. Proteinase, phospholipase, hyaluronidase and chondroitin-sulphatase production by Malassezia pachydermatis (2000), Med. Mycol., 38, 73-76.
[Laradi 2006] Laradi, S.; Tukel, T.; Khediri, S.; Shabbeer, J.; Erazo, M.; Chkioua, L.; Chaabouni, M.; Ferchichi, S.; Miled, A.; Desnick, R.J. Mucopolysaccharidosis type IV: N-acetylgalactosamine-6-sulfatase mutations in Tunisian patients (2006), Mol. Genet. Metab., 87, 213-218.
[Parkinson-Lawrence 2007] Parkinson-Lawrence, E.J.; Muller, V.J.; Hopwood, J.J.; Brooks, D.A. N-acetylgalactosamine-6-sulfatase protein detection in MPS IVA patient and unaffected control samples (2007), Clin. Chim. Acta, 377, 88-91.
[Bhattacharyya 2008] Bhattacharyya, S.; Kotlo, K.; Shukla, S.; Danziger, R.S.; Tobacman, J.K. Distinct effects of N-acetylgalactosamine-4-sulfatase and galactose-6-sulfatase expression on chondroitin sulfates (2008), J. Biol. Chem., 283, 9523-9530.
[Tomatsu 2007a] Tomatsu, S.; Vogler, C.; Montano, A.M.; Gutierrez, M.; Oikawa, H.; Dung, V.C.; Orii, T.; Noguchi, A.; Sly, W.S. Murine model (Galns(tm(C76S)slu)) of MPS IVA with missense mutation at the active site cysteine conserved among sulfatase proteins (2007), Mol. Genet. Metab., 91, 251-258.
[Tomatsu 2007b] Tomatsu, S.; Montano, A.M.; Gutierrez, M.; Grubb, J.H.; Oikawa, H.; Dung, V.C.; Ohashi, A.; Nishioka, T.; Yamada, M.; Yamada, M.; Tosaka, Y.; Trandafirescu, G.G.; Orii, T. Characterization and pharmacokinetic study of recombinant human N-acetylgalactosamine-6-sulfate sulfatase (2007), Mol. Genet. Metab., 91, 69-78.
[Almeciga-Diaz 2008] Almeciga-Diaz, C.J.; Rueda-Paramo, M.A.; Espejo, A.J.; Echeverri, O.Y.; Montano, A.; Tomatsu, S.; Barrera, L.A. Effect of elongation factor 1alpha promoter and SUMF1 over in vitro expression of N-acetylgalactosamine-6-sulfate sulfatase (2008), Mol. Biol. Rep., 36, 1863-1870.
[Grinwis 2010] Grinwis, M.E.; Sibley, C.D.; Parkins, M.D.; Eshaghurshan, C.S.; Rabin, H.R.; Surette, M.G. Characterization of Streptococcus milleri group isolates from expectorated sputum of adult patients with cystic fibrosis (2010), J. Clin. Microbiol., 48, 395-401.
[Rodriguez 2010] Rodriguez, A.; Espejo, A.J.; Hernandez, A.; Velasquez, O.L.; Lizaraso, L.M.; Cordoba, H.A.; Sanchez, O.F.; Almeciga-Diaz, C.J.; Barrera, L.A. Enzyme replacement therapy for MorquioA: an active recombinant N-acetylgalactosamine-6-sulfate sulfatase produced in Escherichia coli BL21 (2010), J. Ind. Microbiol. Biotechnol., 37, 1193-1201.
[Yang 2012] Yang, B.; Bhattacharyya, S.; Linhardt, R.; Tobacman, J. Exposure to common food additive carrageenan leads to reduced sulfatase activity and increase in sulfated glycosaminoglycans in human epithelial cells (2012), Biochimie, 94, 1309-1316.
[Hernandez 2013] Hernandez, A.; Velasquez, O.; Leonardi, F.; Soto, C.; Rodriguez, A.; Lizaraso, L.; Mosquera, A.; Bohorquez, J.; Coronado, A.; Espejo, A.; Sierra, R.; Sanchez, O.F.; Almeciga-Diaz, C.J.; Barrera, L.A. Effect of culture conditions and signal peptide on production of human recombinant N-acetylgalactosamine-6-sulfate sulfatase in Escherichia coli BL21 (2013), J. Microbiol. Biotechnol., 23, 689-698.
[Feferman 2014] Feferman, L.; Bhattacharyya, S.; Birch, L.; Prins, G.S.; Tobacman, J.K. Differential effects of estrogen exposure on arylsulfatase B, galactose-6-sulfatase, and steroid sulfatase in rat prostate development (2014), J. Steroid Biochem. Mol. Biol., 143, 105-114.
[Egan 2016] Egan, M.; Jiang, H.; OConnell Motherway, M.; Oscarson, S.; van Sinderen, D. Glycosulfatase-encoding gene cluster in Bifidobacterium breve UCC2003 (2016), Appl. Environ. Microbiol., 82, 6611-6623 .
[Shams 2017] Shams, S.; Barazandeh Tehrani, M.; Civallero, G.; Minookherad, K.; Giugliani, R.; Setoodeh, A.; Ashtiani, M. Diagnosing mucopolysaccharidosis type IV a by the fluorometric assay of N-acetylgalactosamine-6-sulfate sulfatase activity (2017), J. Diabetes Metab. Disord., 16, 37 .
[Mashima 2018] Mashima, R.; Ohira, M.; Okuyama, T.; Tatsumi, A. Quantification of the enzyme activities of iduronate-2-sulfatase, N-acetylgalactosamine-6-sulfatase and N-acetylgalactosamine-4-sulfatase using liquid chromatography-tandem mass spectrometry (2018), Mol. Genet. Metab. Rep., 14, 36-40 .
[Bhattacharyya 2017] Bhattacharyya, S.; Feferman, L.; Tobacman, J.K. Chondroitin sulfatases differentially regulate Wnt signaling in prostate stem cells through effects on SHP2, phospho-ERK1/2, and Dickkopf Wnt signaling pathway inhibitor (DKK3) (2017), Oncotarget, 8, 242-260 .
[Matassini 2018] Matassini, C.; Vanni, C.; Goti, A.; Morrone, A.; Marradi, M.; Cardona, F. Multimerization of DAB-1 onto Au GNPs affords new potent and selective N-acetylgalactosamine-6-sulfatase (GALNS) inhibitors (2018), Org. Biomol. Chem., 16, 8604-8612 .
[Rodriguez-Lopez 2016] Rodriguez-Lopez, A.; Almeciga-Diaz, C.J.; Sanchez, J.; Moreno, J.; Beltran, L.; Diaz, D.; Pardo, A.; Ramirez, A.M.; Espejo-Mojica, A.J.; Pimentel, L.; Barrera, L.A. Recombinant human N-acetylgalactosamine-6-sulfate sulfatase (GALNS) produced in the methylotrophic yeast Pichia pastoris (2016), Sci. Rep., 6, 29329 .
[Reyes 2017] Reyes, L.; Cardona, C.; Pimentel, L.; Rodriguez-Lopez, A.; Almeciga-Diaz, C. Improvement in the production of the human recombinant enzyme N-acetylgalactosamine-6-sulfatase (rhGALNS) in Escherichia coli using synthetic biology approaches (2017), Sci. Rep., 7, 5844 .